Protein: Psmb6 (proteasome (prosome, macropain) subunit, beta type 6)
Species: Mus musculus
Database: PhosphoSitePlus regulatory sites
Protein type: EC 3.4.25.1; Protease; Proteasome complex
UniProt: Q60692

Modified sites with a known effect (1):
- S157 phosphorylation: GGMMVRQsFAIGGSG | domain Proteasome | function: molecular association, regulation | process: cell growth, inhibited | protein binding: p27Kip1 (disrupted) | note: Phosphorylation of PSMB6 at S157 inhibits degradation of p27Kip1. | PMID 23725357
